Caption: The possible mechanism of QBD in the treatment of CLD.
Paper: Network Pharmacology-Based Exploration on the Intervention of Qinghao Biejia Decoction on the Inflammation-Carcinoma Transformation Process of Chronic Liver Disease via MAPK and PI3k/AKT Pathway. Xin Cheng, et al. Biomed Res Int. 2022;2022:9202128. PMC9586778, F9
Pathway figure: Network Pharmacology-Based Exploration on the Intervention of Qinghao Biejia Decoction on the Inflammation-Carcinoma Transformation Process of Chronic Liver Disease via MAPK and PI3k/AKT Pathway
